Organism: Homo sapiens
Source: Vesiclepedia, tissue

Members (6):
ACHE, ANXA2, CD63, HSPA8, LAMP2, PDCD6IP

Category: Cervix carcinoma cells